Aopep (MGI:MGI:1919311)
Organism: Mus musculus
Type: Gene Ontology causal activity model

Other statements:
- Aopep (located in nucleolus) [PMID 17803194]